Automatic matches of the figure's words to Homo sapiens gene names (unchecked): TLR2, TLR4, TLR8, TLR7, TLR9, TLR3, MYD88, IRAK4, IRAK2, IRAK1, TRAF6, TRAF3, IRF3, IRF7

Caption: While TLR2 and 4 recognize viral pathogens on the plasma membrane, TLR3, 7/8 and 9 recognize viral RNA or DNA in the endosome. For the induction of type I IFNs, there are two major pathways downstream of TLRs, MyD88-dependent and TRIF-dependent pathways. Based on data from animal models, the TLR3–TRIF pathway seems to play an important role against CVB3 myocarditis. Further study will be necessary for other cardiotropic virus-mediated myocarditis. Moreover, the significance of each TLR signaling pathway in the cardiomyocyte remains to be elucidated.AdV: Adenovirus; EBV: Epstein–Barr virus; HCMV: Human cytomegalovirus; HSV: Herpes simplex virus; HTLV: Human T-lymphotropic virus; Inf-A: Influenza virus A; IRF: Interferon regulatory factor; LPS: Lipopolysaccharide; MCMV: Mouse cytomegalovirus; MeV: Measles virus; ReoV: Reovirus; RSV: Human respiratory syncytial virus; VZV: Varicella zoster virus.
Paper: Viral myocarditis: potential defense mechanisms within the cardiomyocyte against virus infection. Toshitaka Yajima. Future Microbiol. ;6:551-566. PMC3131135, F1
Pathway figure: Viral myocarditis: potential defense mechanisms within the cardiomyocyte against virus infection
